hsa-miR-4646-3p
Homo sapiens, miRTarBase

Content: experimentally tested microRNA to target interactions; genes are those of the organism named

Weak evidence from HITS-CLIP, PMID 19536157 (8):
GALNT10 INF2 METTL21A NPCA1 PGK1 PSG4 SACK1F ZDHHC22

Weak evidence from HITS-CLIP, PMID 23313552 (3):
ACACA, GEMIN4, PACRGL

Weak evidence from HITS-CLIP, PMID 23824327 (21):
KCNJ10, FAM110A, HIPK1, MRPS27, KLHL12, UBA6, CELSR3, PCNX1, MEX3A, ATP6AP1L, COMMD2, ONECUT3, UBXN2A, ZNF277, CCBE1, GLP1R, TTYH3, DIAPH1, SHANK2, SLC12A5, ATF6B

Weak evidence from HITS-CLIP, PMID 27418678 (2):
CDH12, RGS16

Weak evidence from HITS-CLIP, PMID 28735896 (1):
- CHD5 (chromodomain helicase DNA binding protein 5)

Weak evidence from PAR-CLIP, PMID 20371350 (9):
PHF13 NR3C1 RPS17 GPATCH8 FAM241A SULT1B1 SOD2 RAB32 CELF1

Weak evidence from PAR-CLIP, PMID 21572407 (7):
- CA12 (carbonic anhydrase 12)
- CSRNP3 (cysteine and serine rich nuclear protein 3)
- ING1 (inhibitor of growth family member 1)
- VLDLR (very low density lipoprotein receptor)
- FOXC1 (forkhead box C1)
- PAK2 (p21 (RAC1) activated kinase 2)
- ZNF487 (zinc finger protein 487)

Weak evidence from PAR-CLIP, PMID 22012620 (8):
FSIP2, NOX5, NR2E1, NUFIP2, PAX7, SHC3, SLC38A2, VCF1

Weak evidence from PAR-CLIP, PMID 22100165 (1):
CAMK2N1

Weak evidence from PAR-CLIP, PMID 23446348 (1):
- RDX (radixin)

Weak evidence from PAR-CLIP, PMID 23592263 (3):
HDGF, MTUS1, PITPNM3

Weak evidence from PAR-CLIP, PMID 24398324 (1):
SKIL

Weak evidence from PAR-CLIP, PMID 26701625 (3):
POLR2E, REEP4, SEPTIN4
